SynGO synapse annotation of Trim9
Organism: Rattus norvegicus
Type: Gene Ontology causal activity model
Rationale: Fig. 3C. Biochemical fractionation shows that TRIM9/Spring is enriched at synaptic terminals and partially associated with synaptic vesicles. Literal: "To characterize further the distribution of Spring in synaptosomes, the purified synaptosome fraction (PG3) was sub fractionated into the synaptic plasma membrane (LP1), synaptic vesicle (LP2), and cytosol (LS2) fractions (Fig. 3C). As expected, synaptophysin was highly enriched in the synaptic vesicle fraction, whereas SNAP-25 was found primarily in the synaptic plasma membrane fraction and to a lesser extent in the synaptic vesicle fraction (33). Spring was co-enriched with synaptophysin in the synaptic vesicle fraction. In addition, Spring was present in the synaptosomal cytosol fraction but was absent in the synaptic plasma membrane fraction. Together, these data suggest that Spring is enriched at synaptic terminals where it exists in a soluble form and a synaptic vesicle-associated form." Fig. 4D. Endogenous TRIM9/Spring coimmunoprecipitate SNAP-25 in rat brain. Literal: "We then performed additional coimmunoprecipitation experiments to examine the association of endogenous Spring and SNAP-25 in rat brain synaptosomes (Fig. 4D). Anti-SNAP-25 antibody, but not the mouse IgG control, was able to coimmunoprecipitate SNAP-25 and Spring from solubilized synaptosomes, indicating the existence of endogenous Spring-SNAP-25 complexes. Note: since the data in Fig.8 involves PC12 cells I refrained from making the annotation for a role of TRIM9/Spring in SV exocytosis.. Experimental description: Rat brains were used for the biochemical experiments Literal from M&M "Subcellular Fractionations-Subcellular fractionations of rat brain into membrane and cytosol fractions were performed as described (16)." "Fordetection of endogenous Spring-SNAP-25 complexes, the clarified supernatant of solubilized P2 synaptosome fraction was subjected to immunoprecipitation by anti-SNAP-25 antibody (SMI81) or control mouse IgG."

Annotated activities:
1. activity of Trim9 [cell fractionation, immunodetection assay, qualitative western immunoblotting: PMID 11524423]
   occurs in: presynaptic cytosol (part of brain) [PMID 11524423]

Gene products: Trim9